lipid IVA biosynthesis (P. gingivalis)

Organisms with evidence: not recorded in this copy
Source: MetaCyc

Reaction steps:
1. (3R)-3-hydroxyhexadecanoyl-[acp] + UDP-N-acetyl-α-D-glucosamine => UDP-3-O-[(3R)-3-hydroxyhexanoyl]-N-acetyl-α-D-glucosamine + a soluble [acyl-carrier protein] (EC 2.3.1.129; RXN-22246)
   enzyme: (3R)-3-hydroxyhexadecanoyl-[acp]--UDP-N-acetylglucosamine O-acyltransferase, gene not recorded
2. UDP-3-O-[(3R)-3-hydroxyhexanoyl]-N-acetyl-α-D-glucosamine + H2O => UDP-3-O-[(3R)-3-hydroxy-hexadecanoyl]-α-D-glucosamine + acetate (EC 3.5.1.108; RXN-22247)
   enzyme: UDP-3-O-acyl-N-acetylglucosamine deacetylase, gene not recorded
3. a (3R)-3-hydroxy-15-methylhexanoyl-[acp] + UDP-3-O-[(3R)-3-hydroxy-hexadecanoyl]-α-D-glucosamine => UDP-2-N-[(3R)-3-hydroxy-16-methylhexadecanoyl]-3-O-[(3R)-3-hydroxyhexadecanoyl]-α-D-glucosamine + a soluble [acyl-carrier protein] + H+ (EC 2.3.1.191; RXN-22245)
   enzyme: UDP-3-O-(3-hydroxyacyl)glucosamine N-acyltransferase, gene not recorded
4. UDP-2-N-[(3R)-3-hydroxy-16-methylhexadecanoyl]-3-O-[(3R)-3-hydroxyhexadecanoyl]-α-D-glucosamine + H2O => lipid X (P. gingivalis) + UMP + 2 H+ (EC 3.6.1.54; RXN-22239)
   enzyme: UDP-2,3-diacylglucosamine diphosphatase, gene not recorded
5. UDP-N-acetyl-α-D-glucosamine + a (3R)-3-hydroxy-13-methyltetradecanoyl-[acp] => UDP-3-O-[(3R)-3-hydroxy-13-methyltetradecanoyl]-N-acetyl-α-D-glucosamine + a soluble [acyl-carrier protein] (EC 2.3.1.129; RXN-22244)
   enzyme: (3R)-3-hydroxy-13-methyltetradecanoyl-[acyl-carrier-protein]--UDP-N-acetylglucosamine O-acyltransferase, gene not recorded
6. UDP-3-O-[(3R)-3-hydroxy-13-methyltetradecanoyl]-N-acetyl-α-D-glucosamine + H2O => UDP-3-O-[(3R)-3-hydroxy-13-methyltetradecanoyl]-α-D-glucosamine + acetate (EC 3.5.1.108; RXN-22242)
   enzyme: UDP-3-O-acyl-N-acetylglucosamine deacetylase, gene not recorded
7. a (3R)-3-hydroxy-15-methylhexanoyl-[acp] + UDP-3-O-[(3R)-3-hydroxy-13-methyltetradecanoyl]-α-D-glucosamine => UDP-2-N-[(3R)-3-hydroxy-15-methylhexadecanoyl]-3-O-[(3R)-3-hydroxy-13-methyltetradecanoyl]-α-D-glucosamine + a soluble [acyl-carrier protein] + H+ (EC 2.3.1.191; RXN-22241)
   enzyme: UDP-3-O-(3-hydroxyacyl)glucosamine N-acyltransferase, gene not recorded
8. lipid X (P. gingivalis) + UDP-2-N-[(3R)-3-hydroxy-15-methylhexadecanoyl]-3-O-[(3R)-3-hydroxy-13-methyltetradecanoyl]-α-D-glucosamine => lipid A disaccharide (P. gingivalis) + UDP + H+ (EC 2.4.1.182; RXN-22237)
   enzyme: lipid-A-disaccharide synthase, gene not recorded
   follows step 4
9. lipid A disaccharide (P. gingivalis) + ATP => lipid IVA (P. gingivalis) + ADP + H+ (EC 2.7.1.130; RXN-22238)
   enzyme: tetraacyldisaccharide 4'-kinase, gene not recorded

Identifier: PWY-8245
Synonyms: lipid-A-precursor biosynthesis (P. gingivalis)
Pathway class: Lipid IVA Biosynthesis
Expected taxonomic range: Bacteroidales
